SynGO synapse annotation of Plppr4
Organism: Mus musculus
Type: Gene Ontology causal activity model
Rationale: PRG-1 (gene PLPPR4) and PP2A interaction induces Integrin beta-1 activation, regulates spine density, and enhances LTP. Blockage of interaction of PRG-1 and PP2A attenuates integrin beta-1 activation (A-C). Activation of PP2A complements PRG-1 deficiency (E-K). The signaling pathway influences LTP in hippocampal CA1 synapses.. Experimental description: "Since we further confirmed the alteration of active ITGB1 using another independent method, i.e., hippocampal synaptic junction fractions of PRG-1-deficient mice". p. 278 20/11/2017 Pim - Overexpressed protein is of mouse species: "Mouse PRG-1 and human ITGB1 cDNAs were amplified by..."
Gene products: Plppr4

Annotated activities:
1. activity of Plppr4 [cell-based assay, confocal microscopy, field potential recording, knockout: PMID 27453502]
   part of: modulation of chemical synaptic transmission (occurs in glutamatergic synapse (part of hippocampal formation)) [PMID 27453502]
2. activity of Plppr4 [cell-based assay, confocal microscopy, field potential recording, knockout: PMID 27453502]
   part of: modulation of chemical synaptic transmission (occurs in Schaffer collateral - CA1 synapse) [PMID 27453502]